phosphoribosylaminoimidazole carboxylase
EC 4.1.1.21
Class: Lyases > Carbon-carbon lyases > Carboxy-lyases
Systematic name: 5-amino-1-(5-phospho-D-ribosyl)imidazole-4-carboxylate carboxy-lyase [5-amino-1-(5-phospho-D-ribosyl)imidazole-forming]
Also called: 5-phosphoribosyl-5-aminoimidazole carboxylase; 5-amino-1-ribosylimidazole 5-phosphate carboxylase; AIR carboxylase; 1-(5-phosphoribosyl)-5-amino-4-imidazolecarboxylate carboxy-lyase; ADE2; class II PurE; 5-amino-1-(5-phospho-D-ribosyl)imidazole-4-carboxylate carboxy-lyase

[Reaction]
* 5-amino-1-(5-phospho-D-ribosyl)imidazole-4-carboxylate = 5-amino-1-(5-phospho-D-ribosyl)imidazole + CO2

[Reactions in KEGG]
* 1-(5-Phospho-D-ribosyl)-5-amino-4-imidazolecarboxylate <=> Aminoimidazole ribotide + CO2 (R04209)

[Substrates]
* 5-amino-1-(5-phospho-D-ribosyl)imidazole-4-carboxylate

[Products]
* 5-amino-1-(5-phospho-D-ribosyl)imidazole; CO2

[Pathways]
* Purine metabolism (map00230)
* Metabolic pathways (map01100)
* Biosynthesis of secondary metabolites (map01110)

[Comment]
* While this is the reaction that occurs in vertebrates during purine biosynthesis, two enzymes are required to carry out the same reaction in Escherichia coli, namely EC 6.3.4.18, 5-(carboxyamino)imidazole ribonucleotide synthase and EC 5.4.99.18, 5-(carboxyamino)imidazole ribonucleotide mutase [3]. 5-Carboxyamino-1-(5-phospho-D-ribosyl)imidazole is not a substrate.

[Orthologs]
* phosphoribosylaminoimidazole carboxylase (ADE2, K11808): budding yeast ADE2; Arabidopsis AT2G37690
* phosphoribosylaminoimidazole carboxylase / phosphoribosylaminoimidazole-succinocarboxamide synthase (PAICS, K01587): human PAICS

[History]
* EC 4.1.1.21 created 1961, modified 2000, modified 2006

[References]
* LUKENS LN and BUCHANAN JM. Biosynthesis of the purines. XXIV. The enzymatic synthesis of 5-amino-1-ribosyl-4-imidazolecarboxylic acid 5'-phosphate from 5-amino-1-ribosylimidazole 5'-phosphate and carbon dioxide. J Biol Chem 234:1799-805 (1959) PMID:13672967
* Firestine SM et al. Reactions catalyzed by 5-aminoimidazole ribonucleotide carboxylases from Escherichia coli and Gallus gallus: a case for divergent catalytic mechanisms. Biochemistry 33:11927-34 (1994) PMID:7918411
* Firestine SM et al. Biochemical role of the Cryptococcus neoformans ADE2 protein in fungal de novo purine biosynthesis. Arch Biochem Biophys 351:123-34 (1998) PMID:9500840
